# COPS2-THRA complex

Organism: Homo sapiens
Source: CORUM
Cell line: COS-1 cells
Purification: two hybrid; coimmunoprecipitation; gst pull down
Reference: PMID 10207062

COPS2 (Alien) interacts with thyroid hormone receptor only in the absence of hormone. Addition of thyroid hormone leads to dissociation of COPS2 from the receptor, as shown by the yeast two-hybrid system, glutathione S-transferase pull-down, and coimmunoprecipitation experiments.

Subunits (2):
- THRA (thyroid hormone receptor alpha): Thyroid hormone receptor alpha
- COPS2 (COP9 signalosome subunit 2): COP9 signalosome complex subunit 2

Functions: nucleus; regulation of DNA-templated transcription; cellular response to thyroid hormone stimulus
Drugs: Using protein interaction experiments, it was shown that liothyronine (T3) leads to dissociation of the COPS2-THRA complex (PMID: 10207062).
